Reaction: (phosphoethanolaminyl-dimannosyl),(phosphoethanolaminyl)-mannosyl-glucosaminyl-acylphosphatidylinositol (H7) + Glycophosphatidylinositol (GPI)-anchored protein precursor = Glycophosphatidylinositol (GPI) signal sequence (C-terminal peptide) + (phosphoethanolaminyl-dimannosyl),(phosphoethanolaminyl)-mannosyl-glucosaminyl-acylphosphatidylinositol
Not balanced or not checked.

The same reaction in each source database:
- BiGG: (phosphoethanolaminyl-dimannosyl),(phosphoethanolaminyl)-mannosyl-glucosaminyl-acylphosphatidylinositol + Glycophosphatidylinositol (GPI) signal sequence (C-terminal peptide) = (phosphoethanolaminyl-dimannosyl),(phosphoethanolaminyl)-mannosyl-glucosaminyl-acylphosphatidylinositol (H7) + Glycophosphatidylinositol (GPI)-anchored protein precursor

Names: H7' transamidase, endoplasmic reticulum

Source identifiers: BiGG H7_TAer
MetaNetX MNXR100534
